Organism: Homo sapiens
Source: HGNC, mainclass

Members (6):
1. DKC1, GAR1, NHP2, NOP10, TERT, WRAP53

Category: Telomerase holoenzyme subunits